The GZMK complement pathway (Human).
GO-CAM causal activity model. Organism: Homo sapiens.
Gene products: C2, C3, C3AR1, C4A, C5, C5AR1, C6, C7, C8A, C8B, C8G, C9, GZMK

Activities:
1. serine-type endopeptidase activity, enabled by GZMK [PMID 39914456]
   input: C2 [PMID 39914456]
   occurs in: symbiont cell surface [PMID 39914456]
   part of: zymogen activation (part of complement activation, GZMK pathway) [PMID 39914456]
   small-molecule activator (+): heparan sulfate alpha-D-glucosaminide polyanion (located in symbiont cell surface)
   directly positively regulates (+) step 4 (C2 serine-type endopeptidase activity) [PMID 16169853]
2. serine-type endopeptidase activity, enabled by GZMK [PMID 39914456]
   input: C4A [PMID 39914456]
   occurs in: symbiont cell surface [PMID 39914456]
   part of: protein maturation (part of complement activation, GZMK pathway) [PMID 39914456]
   small-molecule activator (+): heparan sulfate alpha-D-glucosaminide polyanion (located in symbiont cell surface)
   directly positively regulates (+) step 3 (C4A antigen binding) [PMID 39914456]
3. antigen binding, enabled by C4A [PMID 8538770]
   occurs in: symbiont cell surface [PMID 8538770]
   part of: opsonization (part of complement activation, GZMK pathway) [PMID 8538770]
   directly positively regulates (+) step 4 (C2 serine-type endopeptidase activity) [PMID 8538770]; step 7 (C2 serine-type endopeptidase activity) [PMID 8538770]
4. serine-type endopeptidase activity, enabled by C2 [PMID 17027507, PMID 6906228]
   input: C3 [PMID 17027507, PMID 6906228]
   occurs in: symbiont cell surface [PMID 6602833]
   part of: protein maturation (part of complement activation, GZMK pathway) [PMID 6906228]
   directly positively regulates (+) step 6 (C3 antigen binding) [PMID 17027507, PMID 6906228]; step 5 (C3 chemokine activity) [PMID 17027507, PMID 6906228]
5. chemokine activity, enabled by C3 [PMID 5778786]
   input: C3AR1 [PMID 37852260]
   occurs in: extracellular region [PMID 37852260]
   part of: leukocyte chemotaxis (part of complement activation) [PMID 342601]
6. antigen binding, enabled by C3 [PMID 3897448]
   occurs in: symbiont cell surface [PMID 3897448]
   part of: opsonization (part of complement activation, GZMK pathway) [PMID 3897448]
   directly positively regulates (+) step 7 (C2 serine-type endopeptidase activity) [PMID 3897448]
7. serine-type endopeptidase activity, enabled by C2 [PMID 18204047]
   input: C5 [PMID 18204047]
   occurs in: symbiont cell surface [PMID 6602833]
   part of: protein maturation (part of activation of membrane attack complex (part of complement activation, GZMK pathway)) [PMID 18204047]
   directly positively regulates (+) step 9 (membrane attack complex wide pore channel activity) [PMID 18204047]; step 8 (C5 chemokine activity) [PMID 18204047]
8. chemokine activity, enabled by C5 [PMID 342601]
   input: C5AR1 [PMID 37852260]
   occurs in: extracellular region [PMID 37852260]
   part of: leukocyte chemotaxis (part of complement activation) [PMID 342601]
9. wide pore channel activity, enabled by membrane attack complex (made of C5, C6, C7, C8A, C8B, C8G, C9) [PMID 30552328]
   occurs in: other organism cell membrane [PMID 30552328]
   part of: killing of cells of another organism (part of complement activation) [PMID 30552328]
Other statements:
- symbiont cell surface